NADH-ubiquinone oxidoreductase chain 5 (gene ND5, UniProt B1NZ26, BMDBP00272)

Organism: Bos taurus
Type: enzyme
General function: Energy production and conversion
Specific function: Core subunit of the mitochondrial membrane respiratory chain NADH dehydrogenase (Complex I) that is believed to belong to the minimal assembly required for catalysis. Complex I functions in the transfer of electrons from NADH to the respiratory chain. The immediate electron acceptor for the enzyme is believed to be ubiquinone.

Associated metabolites
NAD; Ubiquinol; QH2; NADH; Ubiquinone; Ubiquinol-6